# Ugcg, UDP-glucose ceramide glucosyltransferase (Mus musculus)

Lipid-related gene in the LIPID MAPS Proteome Database (LMP001586). Gene ID 22234. UniProt O88693.

Synonyms: AU043821; C80537; Epcs21; GlcT-1; Ugcgl
Map Location: 4 B3 4 32.44 cM
Catalytic Activity: UDP-glucose + N-acylsphingosine = UDP + D- glucosyl-N-acylsphingosine.
Function: Catalyzes the first glycosylation step in glycosphingolipid biosynthesis, the transfer of glucose to ceramide. May also serve as a "flippase" (By similarity).
Pathway: Lipid metabolism; sphingolipid metabolism.
Similarity: Belongs to the glycosyltransferase 2 family.
Subcellular Location: Golgi apparatus membrane ; Multi-pass membrane protein .
GO function: ceramide glucosyltransferase activity (IEA)
GO process: sphingolipid metabolic process (IEA)
GO component: Golgi apparatus (IEA); integral component of membrane (IEA)
Domains: Ceramide glucosyltransferase; Nucleotide-diphospho-sugar transferases